Organism: Homo sapiens
Assembly: Heterodimer

Components:
MAFG (Transcription factor MafG, UniProt O15525), 1 copy
ATF3 (Cyclic AMP-dependent transcription factor ATF-3, UniProt P18847), 1 copy

Evidence: physical interaction evidence used in manual assertion (ECO:0000353); intact:EBI-26589000
References: PMID 32922364, PMID 28186491, PMID 23661758

Complex: bZIP transcription factor complex, ATF3-MAFG
Complex Portal accession: CPX-6481

Transcription factor complex which binds to a specific DNA consensus sequence to regulate transcription. The DNA recognition sequence depends on the composition of the bZIP dimer with the complex either binding to the preferred region of one of the partners or to a novel bZIP cognate site.

Properties: Dimerization is mediated by the basic leucine-zipper (bZIP) 60-80 amino acid domain, consisting of a highly conserved DNA binding basic region and a more diversified leucine zipper dimerization region. The latter domain adopts an alpha helical structure where leucine, or leucine-like, side chains line up on the same side of the helix and interact with the alpha helix of the leucine zipper of the other family member to enable dimer formation. DNA binding specificity appears to be linked to low-affinity binding sites which guide transcription factors to their cognate target sites.

Gene Ontology: RNA polymerase II transcription regulatory region sequence-specific DNA binding (GO:0000977); RNA polymerase II transcription regulator complex (GO:0090575); nucleus (GO:0005634); DNA-binding transcription factor activity, RNA polymerase II-specific (GO:0000981); regulation of transcription by RNA polymerase II (GO:0006357)